ZNF567 (zinc finger protein 567)
Signalling relations curated in SPIKE. Organism: Homo sapiens.

Interacts with: MAP3K20 (Y2H) [PMID 16189514]